tfap2b (ZFIN:ZDB-GENE-050417-394)
GO-CAM causal activity model. Organism: Danio rerio.

Annotated activities:
- tfap2b acts causally upstream of or within cartilage development [PMID 15944192]